MetaCyc pathway: D-xylose degradation IV

7 reactions in ModelSEED biochemistry, ordered through shared intermediates.

1. rxn00330 | acetyl-CoA:glyoxylate C-acetyltransferase (thioester-hydrolysing, carboxymethyl-forming) | CoA + H+ + L-Malate <=> H2O + Acetyl-CoA + Glyoxalate | EC 2.3.3.9, 4.1.3.2; dG'0 8.1 +/- 0.5 kcal/mol (eQuilibrator)
2. rxn00512 | Glycolate:NAD+ oxidoreductase | NADH + Glyoxalate + H+ => NAD + Glycolate | EC 1.1.1.26, 1.1.1.29, 1.1.99.14; dG'0 -8.9 +/- 0.6 kcal/mol (openTECR)
3. rxn01307 | 2-dehydro-3-deoxy-L-pentonate glycolaldehyde-lyase (pyruvate-forming) | 2-dehydro-3-deoxy-L-arabinonate <=> Pyruvate + Glycolaldehyde | EC 4.1.2.18, 4.1.2.28; dG'0 4.7 +/- 0.0 kcal/mol (openTECR)
4. rxn41185 | unnamed reaction | Glycolaldehyde + Acceptor <=> H+ + Glycolate + Donor-H2 | EC 1.2.99.-
5. rxn43824 | xylose dehydrogenase | Xylose + NAD-P-OR-NOP <=> H+ + D-Xylonolactone + NADH-P-OR-NOP
6. rxn22685 | D-xylonolactonase | H2O + D-Xylonolactone => H+ + D-xylonate | EC 3.1.1.-, 3.1.1.M11; dG'0 -4.5 +/- 0.6 kcal/mol (eQuilibrator)
7. rxn27446 | xylonate dehydratase | D-xylonate => H2O + 2-Dehydro-3-deoxy-D-pentonate | EC 4.2.1.82; dG'0 -9.7 +/- 0.7 kcal/mol (eQuilibrator)

Classes: Xylose Degradation; Sugar Alcohol Degradation; Sugar Degradation; Sugar Derivative Degradation; Carbohydrate Degradation; Secondary Metabolite Degradation; Degradation/Utilization/Assimilation

Contained in: superpathway of pentose and pentitol degradation